Protein: FASN (fatty acid synthase)
Species: Homo sapiens
Database: PhosphoSitePlus regulatory sites
Protein type: ACETYLTRANSFERASE; Acetyltransferase; EC 1.1.1.100; EC 1.3.1.39; EC 2.3.1.38; EC 2.3.1.39; EC 2.3.1.41; EC 2.3.1.85; EC 3.1.2.14; EC 4.2.1.59; Hydrolase; Lipid Metabolism - fatty acid biosynthesis; Lyase; Oxidoreductase
UniProt: P49327

Modified sites with a known effect (2):
- S1028 phosphorylation: LWKDNWVsFMDTMLQ | domain PS-DH | process: transcription, inhibited | PMID 23585690
- T1032 phosphorylation: NWVSFMDtMLQMSIL | domain PS-DH | process: transcription, inhibited | PMID 23585690
